A compound

## Properties
* Formula: C20H30N2O4
* Exact mass: 362.2206
* Mol weight: 362.4632

Name of this compound: Calpeptin
KEGG compound C11256
Also called: N-Cbz-leu-nleu-al

## Cross-references
* CAS: 117591-20-5
* PubChem: 13433
* ChEBI: 3330
* NIKKAJI: J739.130G
